OptFlux repository model iMA871: Mannose/Mannitol, Fructose and Sorbose/Sorbitol metabolism
Organism: an organism that the file does not name
14 reactions and 24 genes.

- D-Mannose_C6H12O6 + ATP_C10H16N5O13P3 -> D-Mannose 6-phosphate_C6H13O9P + ADP_C10H15N5O10P2 in the cytoplasm. Hexokinase (hxk) (mannokinase) (EC 2.7.1.1), encoded by (g55651 or g134301) or g50817.
- D-Mannose 6-phosphate_C6H13O9P <-> beta-D-Fructose 6-phosphate in the cytoplasm. Mannose-6-phosphate isomerase (EC 5.3.1.8), encoded by g55763 or g44098.
- NADH_C21H29N7O14P2 + beta-D-Fructose 6-phosphate <-> D-Mannitol 1-phosphate_C6H15O9P + NAD(+)_C21H27N7O14P2 in the cytoplasm. Mannitol-1-phosphate 5-dehydrogenase (EC 1.1.1.17), encoded by g55560.
- H2O_H2O + D-Mannitol 1-phosphate_C6H15O9P -> Orthophosphate_H3O4P + D-Mannitol_C6H14O6 in the cytoplasm. Mannitol-1-phosphatase (Mannitol-1-phosphate phosphatase) (EC 3.1.3.22), no gene assigned.
- D-Mannitol_C6H14O6 + ATP_C10H16N5O13P3 -> D-Mannitol 1-phosphate_C6H15O9P + ADP_C10H15N5O10P2 in the cytoplasm. Mannitol kinase (EC 3.1.3.22), no gene assigned.
- D-Mannitol_C6H14O6 + NADP(+)_C21H28N7O17P3 <-> D-Fructose_C6H12O6 + NADPH_C21H30N7O17P3 in the cytoplasm. Mannitol 2-dehydrogenase (NADP+) (EC 1.1.1.138), encoded by g177668.
- D-Fructose_C6H12O6 + ATP_C10H16N5O13P3 -> beta-D-Fructose 6-phosphate + ADP_C10H15N5O10P2 in the cytoplasm. Hexokinase (hxk) (EC 2.7.1.1), encoded by (g55651 or g134301) or g50817.
- ATP_C10H16N5O13P3 + beta-D-Fructose 6-phosphate -> D-Fructose 2,6-bisphosphate_C6H14O12P2 + ADP_C10H15N5O10P2 in the cytoplasm. 6-Phosphofructo-2-kinase (Phosphofructokinase 2) (EC 2.7.1.105), encoded by g128609 or g209963.
- H2O_H2O + D-Fructose 2,6-bisphosphate_C6H14O12P2 -> Orthophosphate_H3O4P + beta-D-Fructose 6-phosphate in the cytoplasm. D-Fructose-2,6-bisphosphate 2-phosphohydrolase (EC 3.1.3.46), encoded by g128609 or g209963.
- D-Sorbitol_C6H14O6 + NAD(+)_C21H27N7O14P2 <-> D-Fructose_C6H12O6 + NADH_C21H29N7O14P2 in the cytoplasm. Sorbitol (glucitol) dehydrogenase (NAD+) (EC 1.1.1.9), encoded by (g212968 or g37988) or g48775.
- NADH_C21H29N7O14P2 + L-Sorbose_C6H12O6 -> D-Sorbitol_C6H14O6 + NAD(+)_C21H27N7O14P2 in the cytoplasm. D-Sorbitol dehydrogenase (acceptor) (EC 1.1.99.21), encoded by ((g206203 or g46405) or g50731) or g185262.
- NAD(+)_C21H27N7O14P2 + L-Iditol_C6H14O6 -> NADH_C21H29N7O14P2 + L-Sorbose_C6H12O6 in the cytoplasm. L-Iditol 2-dehydrogenase (NAD-dependent sorbitol dehydrogenase) (EC 1.1.1.14), encoded by ((g188914 or g203198) or g183939) or g183900.
- alpha-D-Mannose 1-phosphate <-> D-Mannose 6-phosphate_C6H13O9P in the cytoplasm. Phosphomannomutase (EC 5.4.2.8), encoded by g209558 or g132771.
- alpha-D-Mannose 1-phosphate + GTP_C10H16N5O14P3 -> GDP-mannose_C16H25N5O16P2 + Pyrophosphate_H4O7P2 in the cytoplasm. Mannose-1-phosphate guanylyltransferase (EC 2.7.7.13), encoded by g55950 or g204833.

Genes: g55651, g134301, g50817, g55560, g55763, g44098, g209558, g132771, g177668, g212968, g37988, g48775, g206203, g46405, g50731, g185262, g188914, g203198, g183939, g183900, g128609, g209963, g55950, g204833